EC 3.1.26.7: ribonuclease P4 (BRENDA)
Reaction: endonucleolytic cleavage of RNA, removing 3'-extranucleotides from tRNA precursor
Class: Hydrolases > Acting on ester bonds > Endoribonucleases producing 5'-phosphomonoesters
Synonyms: P4, ribonuclease P ribozyme, ribonuclease P RNA, RNase P, RNase P RNA, RNaseP P4

Robertson, H.D.; Altman, S.; Smith, J.D. Purification and properties of a specific Escherichia coli ribonuclease which cleaves a tyrosine transfer ribonucleic acid precursor (1972), J. Biol. Chem., 247, 5243-5251.
Organisms: Escherichia coli, Escherichia coli MRE 600
Natural substrates and products: tRNA precursor + H2O -> tRNA + 5'-terminal oligonucleotide [Escherichia coli, Escherichia coli MRE 600]
Substrates and products: tRNA precursor + H2O -> tRNA + 5'-terminal oligonucleotide (5'-end sequence is pGGUGGGG) [Escherichia coli]
Metals and ions: K+ (stimulates in presence of Mg2+) [Escherichia coli]; Mg2+ (requires divalent cations) [Escherichia coli]; Mn2+ (may partially replace Mg2+) [Escherichia coli]
Activators (+): NH4+ (stimulates in presence of Mg2+) [Escherichia coli]
Inhibitors (-): Na+ [Escherichia coli]
Localisation: ribosome [Escherichia coli]
pH optimum: 8 [Escherichia coli]
Purification: partial [Escherichia coli]
Names used: RNase P [Escherichia coli]

Sekiya, T.; Contreras, R.; Takeya, T.; Khorana, H.G. Total synthesis of a tyrosine suppressor transfer RNA gene. XVII. Transcription, in vitro, of the synthetic gene and processing of the primary transcript to transfer RNA (1979), J. Biol. Chem., 254, 5802-5816.
Organisms: Escherichia coli, Escherichia coli MRE 600
Natural substrates and products: tRNA precursor + H2O -> tRNA + 5'-terminal oligonucleotide [Escherichia coli, Escherichia coli MRE 600]
Substrates and products: tRNA precursor + H2O -> tRNA + 5'-terminal oligonucleotide (processing of the transcript of the synthetic tyrosine suppressor tRNA gene) [Escherichia coli, Escherichia coli MRE 600]
Source tissue: commercial preparation (S-100 extract, a ground paste of frozen cells extracted and centrifuged) [Escherichia coli]

Kaye, N.M.; Zahler, N.H.; Christian, E.L.; Harris, M.E. Conservation of helical structure contributes to functional metal ion interactions in the catalytic domain of ribonuclease P RNA (2002), J. Mol. Biol., 324, 429-442.
Organisms: Escherichia coli
Protein: catalytic RNA
Reaction and mechanism: endonucleolytic cleavage of RNA, removing 3'-extranucleotides from tRNA precursor (cleavage sites and pattern)
Substrates and products: pre-tRNA + H2O -> tRNA + pre-part nucleotides (structure-function relationship, moving the bulged nucleotides proximal to sites of metal ion coordination in helix P4 is important for catalysis, overview)
Metals and ions: Mg2+ (required, potential metal binding sites identification by Tb3+ cleavage); conservation of helical structure contributes to functional metal ion interactions in the catalytic domain of the ribozyme; NaCl
KM: kinetics, wild-type and mutant ribozymes
Variants: construction of ribozyme mutants with moved bulged nucleotides important for metal ion coordination, proximal or distal to metal coordination sites, the first has moderate but positive effect on catalysis and cleavage pattern, the latter has large, negative effects on catalysis and cleavage pattern, overview
pH optimum: 5.5 (assay at, standard cis-conditions); 6 (assay at, standard trans-conditions)
Temperature optimum: 37 °C (assay at, standard trans-conditions); 50 °C (assay at, standard cis-conditions)
Names used: ribonuclease P RNA

Schmitz, M.; Tinoco, I.Jr. Solution structure and metal-ion binding of the P4 element from bacterial RNase P RNA (2000), RNA, 6, 1212-1225.
Organisms: Escherichia coli
Protein: functionally active enzyme RNA P4 element ribozyme
Substrates and products: RNA + H2O -> ? (from Escherichia coli and Methylophilus methylotrophus)
Metals and ions: Ca2+ (preferred by mutant ribozyme, binding structure of the enzyme RNA P4 element, affinities of wild-type and mutant P4 element); Mg2+ (preferred by wild-type ribozyme, binding structure of the enzyme RNA P4 element, affinities of wild-type and mutant P4 element)
KM: kinetics and thermodynamics of RNA binding by wild-type and mutant ribozymes
Variants: construction of a mutant enzymatically active enzyme P4 RNA ribozyme with altered metal ion specificity, preference for Ca2+ instead of Mg2+
Subunits: structural model of functionally active enzyme RNA P4 element ribozyme, metal ions binding structure, hairpin structure complexed with Mg2+, Ca2+, or cobalt(III)-hexamine, wild-type and mutant ribozymes, overview
Names used: P4; RNase P; RNase P RNA

Christian, E.L.; Kaye, N.M.; Harris, M.E. Helix P4 is a divalent metal ion binding site in the conserved core of the ribonuclease P ribozyme (2000), RNA, 6, 511-519.
Organisms: Escherichia coli
Natural substrates and products: pre-tRNA + H2O -> tRNA + pre-part nucleotides (the helix P4 is important in the ribozyme for positioning divalent metal ions that are required for catalysis)
Substrates and products: pre-tRNA + H2O -> tRNA + pre-part nucleotides
Metals and ions: Mg2+ (25 mM, required for folding and catalytic function, metal binding site and coordination study using site-specific phosphorothioate substitutions, helix P4: the pro-Sp phosphate of Ala67 is involved in metal ion positioning); NaCl
KM: effects of phosphorothioate substitutions on ribozyme catalysis, kinetics, overview
Variants: construction of 2 self-cleaving ribozyme-substrate conjugates for identification of nucleotides involved in catalysis
Subunits: ribozyme secondary structures
pH optimum: 5.5
Temperature optimum: 50 °C
Names used: ribonuclease P ribozyme; RNase P RNA

Getz, M.M.; Andrews, A.J.; Fierke, C.A.; Al-Hashimi, H.M. Structural plasticity and Mg2+ binding properties of RNase P P4 from combined analysis of NMR residual dipolar couplings and motionally decoupled spin relaxation (2007), RNA, 13, 251-266.
Organisms: Bacillus subtilis
Natural substrates and products: pre-tRNA + H2O -> tRNA + pre-part nucleotides (involved in the hydrolysis of phosphodiester bonds in precursors of transfer RNA (pre-tRNA) to form mature tRNA)
Metals and ions: Mg2+ (catalytically important metal, presence of 15-20 mM Mg2+ does not significantly alter structure or dynamics of the P4 element, metal binding seems to be involved in substrate binding rather than in conformational changes)
Names used: RNaseP P4 (the P4 helix is an essential element of ribonuclease P (RNase P))